# desmoglein 4
KEGG ortholog K07599
Symbol: DSG4

## Pathways
* Cornified envelope formation (map04382)
* Cadherin signaling (map04519)

## Diseases
* Localized autosomal recessive hypotrichosis (H00784)
* Hypotrichosis (H00786)

## Functional classification
* KEGG Orthology (KO) > Brite Hierarchies > Protein families: signaling and cellular processes > Cell adhesion molecules
* Cell adhesion molecules > Cadherins > Major cadherins

## Genes in model organisms
* Homo sapiens (human): DSG4
* Mus musculus (house mouse): Dsg4
* Rattus norvegicus (rat): Dsg4

## References
* Kljuic A et al. Desmoglein 4 in hair follicle differentiation and epidermal adhesion: evidence from inherited hypotrichosis and acquired pemphigus vulgaris. Cell 113:249-60 (2003) doi:10.1016/S0092-8674(03)00273-3
* Holthofer B et al. Structure and function of desmosomes. Int Rev Cytol 264:65-163 (2007) doi:10.1016/S0074-7696(07)64003-0
